Reaction class: C3b-C5a:*-O5a:C8y+N3a-C8y+N1a; N3a-N1a:*-*:C3b-C5a
KEGG reaction class RC01432 (atom-type changes at the reaction centre, the different atoms and the matched atoms)

Substrate-product pairs:
  Bromoxynil / 3,5-Dibromo-4-hydroxybenzamide
  Benzonitrile / Benzamide

Reactions:
  Benzonitrile + H2O <=> Benzamide (R05596)
  Bromoxynil + H2O <=> 3,5-Dibromo-4-hydroxybenzamide (R07780)

Pathways:
  Fluorobenzoate degradation (rn00364)
  Aminobenzoate degradation (rn00627)
  Microbial metabolism in diverse environments (rn01120)

Orthologs:
  nitrile hydratase subunit alpha [EC:4.2.1.84] (K01721)
  nitrile hydratase subunit beta [EC:4.2.1.84] (K20807)
